MNXR179069: TRANS-RXNBWI-115572.ce

Reaction: PMF [side 1] + purines [side 1] = PMF [side 2] + purines [side 2]
Mass and charge balanced. Transport between compartments.
Compounds:
- PMF (MNXM01; mnx:PMF), H, charge 1, SMILES [H+]
- purines (MNXM79770; chebi:26401)

The same reaction in each source database:
- ModelSEED rxn29886 (TRANS-RXNBWI-115572.ce): H+ [outside] + Purines [outside] = H+ [inside] + Purines [inside]
